4-hydroxyphenylglycine
Homo sapiens, Comparative Toxicogenomics Database, MeSH C023010

Effects on cell and tissue processes:
- [[Polystyrenes results in increased abundance of Microplastics] which affects metabolic process] which results in decreased abundance of 4-hydroxyphenylglycine, in Liver, Epithelial Cells, Cell Line, Transformed (PMID 38065500)
